PPP1R21 (KLRAQ motif containing 1)
Signalling relations curated in SPIKE. Organism: Homo sapiens.

Upstream: MYC inhibits (-) PPP1R21 by transcription regulation. MYC putative target genes [Zeller 2006, PMID 17093053]